Organism: Homo sapiens

Regulation collected from pathway and interaction resources:
- OTX2 (Homeobox protein OTX2) induces transcription of [this gene product] [ExTRI, TRRUST, DoRothEA confidence D; PMID 18628516, 18728160]
- LHX1 (LIM/homeobox protein Lhx1) induces transcription of [this gene product] [ExTRI, Pavlidis2021; PMID 16527264]
- LHX3 (LIM/homeobox protein Lhx3) induces transcription of [this gene product] [ExTRI, Pavlidis2021; PMID 16527264]
- LMX1B (LIM homeobox transcription factor 1-beta) induces transcription of [this gene product] [Pavlidis2021; PMID 16527264]
- ZIC3 (Zinc finger protein ZIC 3) induces transcription of [this gene product] [TRRUST; PMID 17468179]
- Binding partners, no direction known: NCOR1 [HPRD, SPIKE; PMID 11748154, 16713569]

Intercellular roles and location: intracellular

Target: HESX1
Identifier: Q9UBX0
Protein name: Homeobox expressed in ES cells 1